Regulon: HrcA regulon
Organism: Thermotoga maritima MSB8
Source: RegPrecise 3
Regulator type: Transcription factor
Regulation mode: repressor
Size: 9 genes in 4 operons
Method: comparative genomics reconstruction; positions are relative to the first gene's start codon
Biological process: Heat shock response
Effector: Heat shock
Regulator family: HrcA
Regulator locus tag: TM0851
Regulog: HrcA - Thermotogales

Regulated operons:
- TM0370-TM0369. Site: TTATCAAAAGAAAAAAATGATTGCTAA at -16 (score 5.9). Genes: TM0370: Predicted RecA-like ATPase, COG0467; TM0369: Conserved hypothetical protein.
- groS-groL. Site: TTAGCAGTCGAATGATGAGAGTGCTAA at -48 (score 6.6). Genes: groS (TM0505): GroES chaperonin; groL (TM0506): GroEL chaperonin.
- hrcA-grpE-dnaJ. Site: TTAGCACTCAAAAGAAGGGAGTGCTAA at -30 (score 6.5). Genes: hrcA (TM0851): Heat shock response regulator, HrcA family; grpE (TM0850): Heat shock protein; dnaJ (TM0849): Chaperone Hsp40.
- dnaK-hsp20. Site: TTATCATTCAAACATTTCATTTGCTAT at -179 (score 5.7). Genes: dnaK (TM0373): Chaperone Hsp70; hsp20 (TM0374): Chaperone Hsp20.
